Left side:
- neryl diphosphate [neryl diphosphate(3−)]: CHEBI:57665; formula C10H17O7P2, charge -3; SMILES CC(C)=CCC/C(C)=C\COP(=O)([O-])OP(=O)([O-])[O-]
- isopentenyl diphosphate [isopentenyl diphosphate(3−)]: CHEBI:128769; formula C5H9O7P2, charge -3; SMILES C=C(C)CCOP(=O)([O-])OP(=O)([O-])[O-]
Right side:
- (2Z,6Z)-farnesyl diphosphate [2-cis,6-cis-farnesyl diphosphate(3−)]: CHEBI:60374; formula C15H25O7P2, charge -3; SMILES CC(C)=CCC/C(C)=C\CC/C(C)=C\COP(=O)([O-])OP(=O)([O-])[O-]
- diphosphate [diphosphate(3−)]: CHEBI:33019; formula HO7P2, charge -3; SMILES O=P([O-])([O-])OP(=O)([O-])O
Reaction SMILES (left to right): CC(C)=CCC/C(C)=C\COP(=O)([O-])OP(=O)([O-])[O-].C=C(C)CCOP(=O)([O-])OP(=O)([O-])[O-]>>CC(C)=CCC/C(C)=C\CC/C(C)=C\COP(=O)([O-])OP(=O)([O-])[O-].O=P([O-])([O-])OP(=O)([O-])O
Status: approved, chemically balanced.

Enzymes curated in Swiss-Prot (2 proteins, 1 organisms):
- Solanum lycopersicum (Tomato) (Lycopersicon esculentum): CPT6, (2Z,6Z)-farnesyl diphosphate synthase CPT6, chloroplastic (K7W9N9; physiological direction left-to-right; experimental; PMID:23134568); CPT2, Nerylneryl diphosphate synthase CPT2, chloroplastic (K7WQ45; physiological direction left-to-right; experimental; PMID:25786135)

Literature: PMID:19155349

These participants make up RHEA:64572: neryl diphosphate + isopentenyl diphosphate = (2Z,6Z)-farnesyl diphosphate + diphosphate
Comment: RHEA:64572 part of RHEA:27810. RHEA:64572 part of RHEA:55520.
